MNXR190382: Formation of Methyl-Succinyl Coa

Reaction: (2S)-ethylmalonyl-CoA = (2S)-methylsuccinyl-CoA
Mass and charge balanced.
Compounds:
- (2S)-ethylmalonyl-CoA (MNXM1104259; chebi:60909), C26H37N7O19P3S, charge -5, SMILES CC[C@@H](C(=O)[O-])C(=O)SCCNC(=O)CCNC(=O)[C@H](O)C(C)(C)COP(=O)([O-])OP(=O)([O-])OC[C@H]1O[C@@H](N2C=NC3=C2N=CN=C3N)[C@H](O)[C@@H]1OP(=O)([O-])[O-]
- (2S)-methylsuccinyl-CoA (MNXM1105876; chebi:84866), C26H37N7O19P3S, charge -5, SMILES C[C@@H](CC(=O)[O-])C(=O)SCCNC(=O)CCNC(=O)[C@H](O)C(C)(C)COP(=O)([O-])OP(=O)([O-])OC[C@H]1O[C@@H](N2C=NC3=C2N=CN=C3N)[C@H](O)[C@@H]1OP(=O)([O-])[O-]

The same reaction in each source database:
- BiGG METHSUCCOAc (Formation of Methyl-Succinyl Coa): Methyl-Succinyl Coenzyme A = Ethylmalonyl Coenzyme A
- ModelSEED rxn25268 (RXN-8958.c): Ethylmalonyl-CoA = (2S)-Methylsuccinyl-CoA
